Relations of Homo sapiens JAM2 in Comparative Toxicogenomics Database, through Pathway Commons
This database curates links between chemicals and genes. Its gene-to-gene pairs are inferred by rule, often only because both genes are linked to the same chemical, so the cited papers may not show a direct effect.

JAM2 has its expression controlled by NOG [PMID 27188386]; TGFB1 [PMID 30165855].
JAM2 is affected by 17beta-estradiol [PMID 25321415, 30165855]; 3-Nitrobenzanthrone [PMID 34036453]; 4,4'-sulfonyldiphenol [PMID 27685785]; Arsenic [PMID 25304211]; Arsenic Trioxide [PMID 27829220]; BKM120 [PMID 36139627]; CGP 52608 [PMID 28238834]; N(alpha)-methyl-L-tryptophan [PMID 31054353]; acrylamide [PMID 28959563, 32763439]; aflatoxin B1 [PMID 27153756]; arsenite(3-) [PMID 23974009]; atrazine [PMID 22378314, 36841081]; benzo[a]pyrene [PMID 27901495]; cannabidiol [PMID 27918106]; cytarabine [PMID 21198554]; dexamethasone [PMID 25047013]; dioxygen [PMID 26516004]; dorsomorphin [PMID 27188386]; doxorubicin [PMID 29803840]; ethylparaben [PMID 37690743]; fonofos [PMID 22847954]; mercury dibromide [PMID 26272509, 27188386]; methylmercury chloride [PMID 28001369]; nickel atom [PMID 25583101]; parathion [PMID 22847954].
JAM2 is affected by permethrin [PMID 37047231]; phenylmercury acetate [PMID 26272509, 27188386]; silicon dioxide [PMID 23806026]; silver molecular entity [PMID 29703973]; sodium arsenite [PMID 22714537]; sotorasib [PMID 36139627]; terbufos [PMID 22847954]; trametinib [PMID 36139627]; valproic acid [PMID 23179753, 28001369]; vanadyl sulfate [PMID 16330358].
JAM2 is in a complex with RORA.